SynGO synapse annotation of Stx12
GO-CAM causal activity model. Organism: Rattus norvegicus.
Rationale: Fig2 shows cells expressing syntaxin13 (STX13) lacking its transmembrane domain AMPA receptors are no longer inserted upon stimulation. Fig 3 shows that LTP is blocked by the acute infusion of STX13-dTM peptide, and not by another syntaxin molecule (STX7), suggesting the effect is specific to STX13. Given that STX13 is localised at recycling endosomes (see CC ticket), it is unlikely that STX13 is directly involved in the delivery of AMPA receptors to the plasma membrane, rather is regulates this process.. Experimental description: Hippocampal neuron cultures were prepared from E18 rat embryos.

Annotated activities:
1. activity of Stx12 [PMID 15448273]
   part of: regulation of postsynaptic membrane neurotransmitter receptor levels (occurs in hippocampal formation) [PMID 15448273]

Gene products: Stx12